CREG1 (cellular repressor of E1A-stimulated genes 1)
Signalling relations curated in SPIKE. Organism: Homo sapiens.

Interacts with: TBP (IP) [PMID 16713569]